DBP7 (SGD:S000001732)
GO-CAM causal activity model. Organism: Saccharomyces cerevisiae S288C.

Annotated activities:
- DBP7 has RNA helicase activity [direct assay: PMID 41690566]
- DBP7 (active in nucleolus) acts causally upstream of or within maturation of LSU-rRNA from tricistronic rRNA transcript (SSU-rRNA, 5.8S rRNA, LSU-rRNA) (part of cytosolic large ribosomal subunit assembly) [mutant phenotype: PMID 9582098]
- DBP7 has single-stranded RNA binding [direct assay: PMID 41690566]